Malonyl-CoA biosynthesis in Ruminiclostridium cellulolyticum (strain ATCC 35319 / DSM 5812 / JCM 6584 / H10) (Clostridium cellulolyticum)

Class: Lipid metabolism

Sub-pathway: malonyl-CoA from acetyl-CoA
Step 1 of 1: Acetyl-coenzyme A carboxylase carboxyl transferase subunit alpha, gene accA (Ccel_0936), UniProt B8I942, EC 2.1.3.15
  N(6)-carboxybiotinyl-L-lysyl-[protein] + acetyl-CoA = N(6)-biotinyl-L-lysyl-[protein] + malonyl-CoA [RHEA:54728]
  Location: Cytoplasm
  Evidence for the pathway: by sequence model
Step 1 of 1: Acetyl-coenzyme A carboxylase carboxyl transferase subunit beta, gene accD (Ccel_0935), UniProt B8I941, EC 2.1.3.15
  N(6)-carboxybiotinyl-L-lysyl-[protein] + acetyl-CoA = N(6)-biotinyl-L-lysyl-[protein] + malonyl-CoA [RHEA:54728]
  Cofactors: Zn(2+)
  Location: Cytoplasm
  Function: Component of the acetyl coenzyme A carboxylase (ACC) complex. Biotin carboxylase (BC) catalyzes the carboxylation of biotin on its carrier protein (BCCP) and then the CO(2) group is transferred by the transcarboxylase to acetyl-CoA to form malonyl-CoA.
  Evidence for the pathway: by sequence model
